GPR signalling
Organism: Mus musculus
Source: CellChatDB v2

Ligand -> receptor pairs (+ joins subunits):
1. Grp -> Grpr (secreted signaling; KEGG: mmu04080)
2. Nmb -> Nmbr (secreted signaling; KEGG: mmu04080)

Ligand-side genes: Grp (Gastrin-releasing peptide); Nmb (Neuromedin-B)
Receptor genes: Grpr (Gastrin-releasing peptide receptor); Nmbr (Neuromedin-B receptor)